Organism: Homo sapiens

Components:
1. CNOT1 (CCR4-NOT transcription complex subunit 1, UniProt A5YKK6), 1 copy
2. magnesium(2+) (CHEBI:18420), 2 copies
3. divalent metal cation (CHEBI:60240), 2 copies
4. CNOT3 (CCR4-NOT transcription complex subunit 3, UniProt O75175), 1 copy
5. CNOT4 (CCR4-NOT transcription complex subunit 4, UniProt O95628)
6. CNOT9 (CCR4-NOT transcription complex subunit 9, UniProt Q92600)
7. CNOT12 (CCR4-NOT transcription complex subunit 12, UniProt Q9C0C2)
8. CNOT10 (CCR4-NOT transcription complex subunit 10, UniProt Q9H9A5)
9. CNOT2 (CCR4-NOT transcription complex subunit 2, UniProt Q9NZN8), 1 copy
10. CNOT7 (CCR4-NOT transcription complex subunit 7, UniProt Q9UIV1)
11. CNOT11 (CCR4-NOT transcription complex subunit 11, UniProt Q9UKZ1)
12. CNOT6 (CCR4-NOT transcription complex subunit 6, UniProt Q9ULM6)

EC: 3.1.13.4
Reactome: R-HSA-429896
PDB structures: 5fu6, 4c0d, 7ax1, 4GMJ
Evidence: biological system reconstruction evidence based on inference from background scientific knowledge used in manual assertion (ECO:0005547)
References: PMID 24121232, PMID 31320642, PMID 19558367, PMID 33138308

Complex: CCR4-NOT mRNA deadenylase complex, CNOT6-CNOT7 variant
Complex Portal accession: CPX-707
Also called: Carbon catabolite repression 4 (Ccr4)-negative on TATA-less (NOT) complex

Major cellular mRNA deadenylase complex at least in part by removing polyA tails that protect mRNA transcripts from degradation. Involved in the regulation of the cell cycle, chromatin modification, activation and inhibition of transcription initiation, control of transcription elongation, RNA export, nuclear RNA surveillance, and DNA damage repair in the nucleus. The CNOT4 ubiquitin ligase only weakly associates with the complex but is required for optimal deadenylation activity by the full CCR4-NOT complex.

Properties: CNOT1 functions as a modular scaffold to provide binding sites for the CNOT10-CNOT11 module at its N terminus, the CNOT7 catalytic module and CNOT9 in its middle region and the CNOT2 and CNOT3 subunits at the C terminus. N-terminal extensions of CNOT2 and CNOT3 wrap to form a heterodimer and also form an extended interface with CNOT1.

Gene Ontology: poly(A)-specific ribonuclease activity (GO:0004535); CCR4-NOT complex (GO:0030014); nuclear-transcribed mRNA poly(A) tail shortening (GO:0000289)